Curated chemical-gene interactions, Comparative Toxicogenomics Database
Organism: Perna viridis

The compound results in increased expression of protein:
- CAT (PMID 16291185)

Compound: Hydrocarbons, Chlorinated (MeSH D006843)
